Pathway figure: Divergence in the transcriptional landscape between low temperature and freeze shock in cultivated grapevine (Vitis vinifera)
Paper: Divergence in the transcriptional landscape between low temperature and freeze shock in cultivated grapevine (Vitis vinifera). Jason P. Londo, et al. Hortic Res. 2018;5:10. PMC5830407, F4
Possible Homo sapiens genes, matched automatically to the figure's text: SOS2, ABI1, ABI2, SOS1, ABI3

Caption: Each box in a series represents a cribi-V1 annotated paralog for the indicated gene. Genes without boxes were not differentially expressed in this experiment. Blue arrows indicate patterns of differential expression associated with freeze stress. Genes that repress ABA synthesis shown in red boxes. ABA-dependent transcription factors in black boxes
